Caption: Schematic representation depicting how NTHi and TNF-α synergistically activate NF-κB as well as the induction of TNF-α, IL-1β, and IL-8 in various human epithelial cells, including NHBE cells. As indicated, NTHi- and TNF-α-induced synergistic NF-κB activation is mediated by two distinct signaling pathways: NF-κB translocation-dependent and -independent pathways. The NF-κB translocation-dependent pathway involves NIK-IKK-β/γ-dependent phosphorylation and degradation of IκBα, whereas the NF-κB translocation-independent pathway involves MEKK1-dependent activation of the MKK3/6-p38 MAPK pathway. In addition, the same NIK-IKK-IκBα and MEKK1-MKK3/6-p38 pathways are involved also in the synergistic induction of TNF-α, IL-1β, and IL-8 by NTHi and TNF-α.
Paper: Synergistic activation of NF-κB by nontypeable Haemophilus influenzae and tumor necrosis factor α. Takahiro Watanabe, et al. Proc Natl Acad Sci U S A. 2004 Mar 9;101(10):3563-3568. PMC373502, Fig. 8
Pathway figure: Schematic representation depicting how NTHi and TNFA synergistically activate NFKB as well as the induction of TNFA, IL-1B, and IL-8 in various human epithelial cells, including NHBE cells
